MNXR191528: RXN-12859.c

Reaction: 3-propylidene-Delta 1-pyrroline-5-carboxylate (MNXM10123) = 4-[(1E)-3-carboxy-3-oxoprop-1-en-1-yl]-2,3-dihydro-1H-pyrrole-2-carboxylate (MNXM10160)
Not balanced or not checked.

The same reaction in each source database:
- ModelSEED rxn23208 (RXN-12859.c): 4-(3-carboxy-3-oxo-propenyl)-2,3-dihydro-1H-pyrrole-2-carboxylate = 1,2,3,6-tetradehydro-propylproline
